Reaction: L-arginyl-[protein] + 2-oxoglutarate + O2 = (3R)-3-hydroxy-L-arginyl-[protein] + CO2 + succinate
Not balanced or not checked.
Compounds:
- L-arginyl-[protein] (MNXM1090164; rheaG:10532)
- 2-oxoglutarate (MNXM1368744; chebi:16810), C5H4O5, charge -2, SMILES O=C([O-])CCC(=O)C(=O)[O-]
- O2 (MNXM735438; chebi:15379), O2, charge 0, SMILES O=O
- (3R)-3-hydroxy-L-arginyl-[protein] (MNXM1090945; rheaG:14712)
- CO2 (MNXM13; chebi:16526), CO2, charge 0, SMILES O=C=O
- succinate (MNXM25; chebi:30031), C4H4O4, charge -2, SMILES O=C([O-])CCC(=O)[O-]

The same reaction in each source database:
- Rhea: L-arginyl-[protein] + 2-oxoglutarate + O2 = (3R)-3-hydroxy-L-arginyl-[protein] + succinate + CO2

Names: [protein]-arginine 3-hydroxylase
EC numbers: 1.14.11.73 ([protein]-arginine 3-hydroxylase)
Source identifiers: Rhea 56744
MetaNetX MNXR170780
